Organism: Oceanobacillus iheyensis (strain DSM 14371 / CIP 107618 / JCM 11309 / KCTC 3954 / HTE831)

Sub-pathway: S-adenosyl-L-methionine from L-methionine
Step 1 of 1: S-adenosylmethionine synthase, gene metK (OB2314), UniProt Q8EP05, EC 2.5.1.6
  L-methionine + ATP + H2O = S-adenosyl-L-methionine + phosphate + diphosphate [RHEA:21080]
  Cofactors: Mg(2+), K(+)
  Location: Cytoplasm
  Evidence for the pathway: by sequence model

Pathway: S-adenosyl-L-methionine biosynthesis (amino-acid biosynthesis) in Oceanobacillus iheyensis (strain DSM 14371 / CIP 107618 / JCM 11309 / KCTC 3954 / HTE831).
